Organism: Yersinia pestis bv. Antiqua (strain Antiqua)

Member: Bifunctional polymyxin resistance protein ArnA, gene arnA (YPA_1764), UniProt Q1C742, EC 2.1.2.13, 1.1.1.305
  UDP-alpha-D-glucuronate + NAD(+) = UDP-beta-L-threo-pentopyranos-4-ulose + CO2 + NADH [RHEA:24702]
  UDP-4-amino-4-deoxy-beta-L-arabinose + (6R)-10-formyltetrahydrofolate = UDP-4-deoxy-4-formamido-beta-L-arabinose + (6S)-5,6,7,8-tetrahydrofolate + H(+) [RHEA:24706]
  Function: Bifunctional enzyme that catalyzes the oxidative decarboxylation of UDP-glucuronic acid (UDP-GlcUA) to UDP-4-keto-arabinose (UDP-Ara4O) and the addition of a formyl group to UDP-4-amino-4-deoxy-L-arabinose (UDP-L-Ara4N) to form UDP-L-4-formamido-arabinose (UDP-L-Ara4FN). The modified arabinose is attached to lipid A and is required for resistance to polymyxin and cationic antimicrobial peptides.
  Evidence for the pathway: by sequence model
Member: UDP-4-amino-4-deoxy-L-arabinose--oxoglutarate aminotransferase, gene arnB (YPA_1766), UniProt Q1C740, EC 2.6.1.87
  UDP-4-amino-4-deoxy-beta-L-arabinose + 2-oxoglutarate = UDP-beta-L-threo-pentopyranos-4-ulose + L-glutamate [RHEA:24710]
  Cofactors: pyridoxal 5'-phosphate
  Function: Catalyzes the conversion of UDP-4-keto-arabinose (UDP-Ara4O) to UDP-4-amino-4-deoxy-L-arabinose (UDP-L-Ara4N). The modified arabinose is attached to lipid A and is required for resistance to polymyxin and cationic antimicrobial peptides.
  Evidence for the pathway: by sequence model
Member: Undecaprenyl-phosphate 4-deoxy-4-formamido-L-arabinose transferase, gene arnC (YPA_1765), UniProt Q1C741, EC 2.4.2.53
  UDP-4-deoxy-4-formamido-beta-L-arabinose + di-trans,octa-cis-undecaprenyl phosphate = 4-deoxy-4-formamido-alpha-L-arabinopyranosyl di-trans,octa-cis-undecaprenyl phosphate + UDP [RHEA:27722]
  Location: Cell inner membrane; Multi-pass membrane protein
  Function: Catalyzes the transfer of 4-deoxy-4-formamido-L-arabinose from UDP to undecaprenyl phosphate. The modified arabinose is attached to lipid A and is required for resistance to polymyxin and cationic antimicrobial peptides.
  Evidence for the pathway: by sequence model
Member: Probable 4-deoxy-4-formamido-L-arabinose-phosphoundecaprenol deformylase ArnD, gene arnD (YPA_1763), UniProt Q1C743, EC 3.5.1.n3
  4-deoxy-4-formamido-alpha-L-arabinopyranosyl di-trans,octa-cis-undecaprenyl phosphate + H2O = 4-amino-4-deoxy-alpha-L-arabinopyranosyl di-trans,octa-cis-undecaprenyl phosphate + formate [RHEA:27734]
  Evidence for the pathway: by sequence model
Member: Probable 4-amino-4-deoxy-L-arabinose-phosphoundecaprenol flippase subunit ArnE, gene arnE (YPA_1761), UniProt Q1C745
  Location: Cell inner membrane; Multi-pass membrane protein
  Function: Translocates 4-amino-4-deoxy-L-arabinose-phosphoundecaprenol (alpha-L-Ara4N-phosphoundecaprenol) from the cytoplasmic to the periplasmic side of the inner membrane.
  Evidence for the pathway: by sequence model
Member: Probable 4-amino-4-deoxy-L-arabinose-phosphoundecaprenol flippase subunit ArnF, gene arnF (YPA_1760), UniProt Q1C746
  Location: Cell inner membrane; Multi-pass membrane protein
  Function: Translocates 4-amino-4-deoxy-L-arabinose-phosphoundecaprenol (alpha-L-Ara4N-phosphoundecaprenol) from the cytoplasmic to the periplasmic side of the inner membrane.
  Evidence for the pathway: by sequence model
Member: 2-dehydro-3-deoxyphosphooctonate aldolase, gene kdsA (YPA_1405), UniProt Q1C850, EC 2.5.1.55
  D-arabinose 5-phosphate + phosphoenolpyruvate + H2O = 3-deoxy-alpha-D-manno-2-octulosonate-8-phosphate + phosphate [RHEA:14053]
  Location: Cytoplasm
  Evidence for the pathway: by sequence model
Member: 3-deoxy-manno-octulosonate cytidylyltransferase, gene kdsB (YPA_0694), UniProt Q1CA60, EC 2.7.7.38
  3-deoxy-alpha-D-manno-oct-2-ulosonate + CTP = CMP-3-deoxy-beta-D-manno-octulosonate + diphosphate [RHEA:23448]
  Location: Cytoplasm
  Evidence for the pathway: by sequence model

Pathway: lipopolysaccharide biosynthesis (bacterial outer membrane biogenesis) in Yersinia pestis bv. Antiqua (strain Antiqua).
